cholest-5-ene-3beta,7alpha,25-triol:NAD+ 3-oxidoreductase
KEGG reaction R08723

## Equation
Cholest-5-ene-3beta,7alpha,25-triol + NAD+ <=> 7alpha,25-Dihydroxy-4-cholesten-3-one + NADH + H+

## Compounds
  NAD+ (C00003, C21H28N7O14P2)
  NADH (C00004, C21H29N7O14P2)
  H+ (C00080, H)
  Cholest-5-ene-3beta,7alpha,25-triol (C15520, C27H46O3)
  7alpha,25-Dihydroxy-4-cholesten-3-one (C17332, C27H44O3)

## Substrate-product pairs
  NAD+ / NADH (RC00001)
  Cholest-5-ene-3beta,7alpha,25-triol / 7alpha,25-Dihydroxy-4-cholesten-3-one (RC01111)

## Pathways
  Primary bile acid biosynthesis (map00120)

## Enzymes
  cholest-5-ene-3beta,7alpha-diol 3beta-dehydrogenase (EC 1.1.1.181)

## Orthologs
  cholest-5-ene-3beta,7alpha-diol 3beta-dehydrogenase (HSD3B7, K12408): human HSD3B7

## Cross-references
  RHEA: 47159
